MNXR206946: reaction in the MetaNetX namespace

Reaction: S-4'-Hydroxywarfarin (MNXM1129449) [side 1] = S-4'-Hydroxywarfarin (MNXM1129449) [side 2]
Mass and charge balanced. Transport between compartments.
Compounds:
- S-4'-Hydroxywarfarin (MNXM1129449; chebi:175129), C19H16O5, charge 0, SMILES CC(=O)C[C@@H](C1=CC=C(O)C=C1)C1=C(O)C2=C(C=CC=C2)OC1=O

The same reaction in each source database:
- VMH S_4OH_WARFte: S-4-Hydroxywarfarin [cytosol] => S-4-Hydroxywarfarin [extracellular]
- VMH S_4OH_WARFtepp: S-4-Hydroxywarfarin [cytosol] => S-4-Hydroxywarfarin [periplasm]
- VMH S_4OH_WARFtex: S-4-Hydroxywarfarin [extracellular] => S-4-Hydroxywarfarin [periplasm]
